A compound

Properties
* Formula: C4H6N2O3
* Exact mass: 130.0378
* Mol weight: 130.10

Reactions
* this compound + H2O <=> Aminoacrylate + Carbamate (R09980, EC 3.5.1.110)
* (Z)-3-Ureidoacrylate peracid + NADH + H+ <=> this compound + NAD+ + H2O (R09981)
* Uracil + Reduced FMN + Oxygen + NADH <=> this compound + H2O + FMN + NAD+ + H+ (R12544, EC 1.14.99.46)
* Uracil + FMN-N5-peroxide <=> this compound + FMN-N5-oxide (R12545, EC 1.14.99.46)
* this compound + H2O <=> Aminoacrylate + CO2 + Ammonia (R12625, EC 3.5.1.110)

Pathways
* Pyrimidine metabolism (map00240)
* Metabolic pathways (map01100)

Name of this compound: Ureidoacrylate
KEGG compound C20254
Also called: (Z)-3-Ureidoacrylate

Cross-references
* PubChem: 163311997
